ARHGEF2 (Homo sapiens): relations recorded in PhosphoSitePlus

ARHGEF2 has its phosphorylation controlled by AURKA [PMID 14970201, 15827085, 17488622, 18669648, 19351860, 19362540 and 26 more]; CDK1 [PMID 16964243, 17488622, 18669648, 19690332, 20071362, 20363803 and 20 more]; CHEK1 [PMID 19362540, 19690332, 21513698, 21851590, 21983960, 22115753 and 9 more]; MAPK1 [PMID 18211802, 18707149, 19261619, 19690332, 22617229, 23749302 and 4 more]; MAPK3 [PMID 18211802, 18707149, 19261619, 19690332, 22072711, 22617229 and 7 more]; MARK2 [PMID 19362540, 19690332, 19691289, 20406887, 20736484, 21513698 and 17 more]; MARK3 [PMID 18220336, 19276368, 19690332, 20686112, 20815410, 21659604 and 19 more]; PAK1 [PMID 14970201, 15827085, 17488622, 18669648, 19351860, 19362540 and 29 more]; PAK4 [PMID 20406887, 22072711, 24352660]; SRC [PMID 31420453].